Organism: Homo sapiens
Source: CollecTRI2
Regulator class: DNA-binding transcription factor
Content: signed links from curated resources and from text mining of abstracts (ExTRI2); counts in brackets are statements of an increase or a decrease

Activated targets (13):
- CBS (cystathionine beta-synthase): ExTRI2 (2 up, 0 down); PMID 20392694
- BMAL1 (basic helix-loop-helix ARNT like 1): SIGNOR (4 up, 0 down); PMID 24737872, 18418469
- CCND1 (cyclin D1): ExTRI2; PMID 12215435
- OPN1SW (opsin 1, short wave sensitive): ExTRI2, GOA, NTNU Curated (6 up, 0 down); PMID 16574740, 19014374
- NRL (neural retina leucine zipper): ExTRI2 (3 up, 1 down); PMID 25296752, 21865162, 21673114, 19805139
- BCL2L11 (BCL2 like 11): ExTRI2 (2 up, 0 down); PMID 34278502, 26260111
- CASP3 (caspase 3): ExTRI2; PMID 26260111
- OPN1MW (opsin 1, medium wave sensitive): ExTRI2, SIGNOR (2 up, 0 down); PMID 19381306, 19014374
- PRL (prolactin): ExTRI2; PMID 7489829
- SLC8A1 (solute carrier family 8 member A1): ExTRI2; PMID 25972164
- BGLAP (bone gamma-carboxyglutamate protein): ExTRI2; PMID 7914673
- NOS2 (nitric oxide synthase 2): ExTRI2; PMID 15883033
- GJA1 (gap junction protein alpha 1): ExTRI2; PMID 24641259

Repressed targets (6):
- HBP1 (HMG-box transcription factor 1): ExTRI2 (1 up, 1 down); PMID 28137278
- INS (insulin): ExTRI2 (1 up, 1 down); PMID 30762474
- POU3F2 (POU class 3 homeobox 2): ExTRI2; PMID 26951672
- RUNX2 (RUNX family transcription factor 2): ExTRI2; PMID 22189870
- TCF7 (transcription factor 7): ExTRI2; PMID 29206307
- TNFRSF11B (TNF receptor superfamily member 11b): ExTRI2; PMID 29206307

Targets with no sign in the literature, given a positive sign by the database's default rules (21):
- ALDOB (aldolase, fructose-bisphosphate B): ExTRI2; PMID 8467910
- ATP7A (ATPase copper transporting alpha): ExTRI2; PMID 23814049
- CEBPG (CCAAT enhancer binding protein gamma): ExTRI2; PMID 38114435
- FGFR1 (fibroblast growth factor receptor 1): ExTRI2; PMID 36227956
- FGFR3 (fibroblast growth factor receptor 3): ExTRI2; PMID 36227956
- GAST (gastrin): ExTRI2; PMID 8549654
- GHRHR (growth hormone releasing hormone receptor): ExTRI2; PMID 16326834
- GRIA2 (glutamate ionotropic receptor AMPA type subunit 2): ExTRI2; PMID 21172391
- GRIN1 (glutamate ionotropic receptor NMDA type subunit 1): ExTRI2; PMID 21172391
- GRIN2B (glutamate ionotropic receptor NMDA type subunit 2B): ExTRI2; PMID 21172391
- IL33R (interleukin 33 receptor): ExTRI2; PMID 30998979
- KIF17 (kinesin family member 17): ExTRI2; PMID 21172391
- MYCN (MYCN proto-oncogene, bHLH transcription factor): ExTRI2; PMID 8858107
- NOS1 (nitric oxide synthase 1): ExTRI2; PMID 21172391
- NR3C1 (nuclear receptor subfamily 3 group C member 1): ExTRI2; PMID 16303171
- PRDM1 (PR/SET domain 1): ExTRI2; PMID 25155555
- SCGB1A1 (secretoglobin family 1A member 1): ExTRI2; PMID 8687389
- SST (somatostatin): ExTRI2; PMID 10751390
- THSD7A (thrombospondin type 1 domain containing 7A): ExTRI2; PMID 32851975
- VGF (VGF nerve growth factor inducible): ExTRI2; PMID 27877109
- VSX2 (visual system homeobox 2): ExTRI2; PMID 9831642

Regulator: RORB (RAR related orphan receptor B)
